Pathway figure: Key signaling regulation of autophagy in the heart
Paper: Myocardial autophagic energy stress responses—macroautophagy, mitophagy, and glycophagy. Lea M. D. Delbridge, et al. Am J Physiol Heart Circ Physiol. 2015 May 15;308(10):H1194-H1204. PMC4436984, F2
Automatic matches of the figure's words to Homo sapiens gene names (unchecked): IRS1, IRS2, ULK1

Caption: Key signaling regulation of autophagy in the heart. Energy stress increases the AMP-to-ATP ratio and activates AMPK. AMPK has dual action to promote autophagy via inhibition of mTORC1 and activation of ULK1 via phosphorylation. The insulin signaling pathway inhibits autophagy via activation of PI3K/Akt/mTORC1 to inhibit ULK1.
